A compound

Reactions
  this compound + H2O <=> Prenol + Diphosphate (R03541, EC 3.1.7.1)

Name of this compound: Prenyl diphosphate
KEGG compound C17627
Also called: Prenol pyrophosphate

Comment
  Generic compound in reaction hierarchy

Cross-references
  PubChem: 96023971
  ChEBI: 16057
